L20_leader regulon
Streptococcus equi subsp. zooepidemicus MGCS10565, RegPrecise 3

Biological process: Ribosome biogenesis
Regulator family: RF00558
Regulog: L20_leader - Streptococcaceae
Regulator type: RNA regulatory element
Size: 3 genes in 1 operons
Method: comparative genomics reconstruction; positions are relative to the first gene's start codon

Regulated operons:
- infC-rpmI-rplT. Element: GAGAAAAGCAGAAGT... at -136 (score 72). Genes: infC (Sez_0857): Translation initiation factor 3; rpmI (Sez_0858): LSU ribosomal protein L35p; rplT (Sez_0859): LSU ribosomal protein L20p.
